A compound

Properties:
* Formula: C39H62N7O19P3S
* Exact mass: 1057.3034
* Mol weight: 1057.93

Reactions:
* 3-Hydroxy-OPC8-CoA + NAD+ <=> this compound + NADH + H+ (R07890, EC 1.1.1.211, 1.1.1.35)
* OPC6-CoA + Acetyl-CoA <=> CoA + this compound (R07891, EC 2.3.1.16)

Pathways:
* alpha-Linolenic acid metabolism (map00592)
* Metabolic pathways (map01100)
* Biosynthesis of secondary metabolites (map01110)

Modules:
* Jasmonic acid biosynthesis (M00113)

Name of this compound: 3-Oxo-OPC8-CoA
KEGG compound C16330

Cross-references:
* PubChem: 47205638
* ChEBI: 80451
* J-GLOBAL: J2.801.818E
